STN7
Arabidopsis thaliana, iPTMnet

Note: the organism is that of the substrates

Substrates (phosphorylation sites) (4):
- PTAC16 (plastid transcriptionally active 16): T451 (UniProt); PMID 19376835
- LHCB2.1 (photosystem II light harvesting complex protein 2.1): T40 (UniProt); PMID 23888908
- LHCB2.2 (photosystem II light harvesting complex protein 2.2): T40 (UniProt); PMID 23888908
- LHCB2.3 (photosystem II light harvesting complex protein 2.3): T41 (UniProt); PMID 23888908
